1-deoxy-capsidiol (cpd24530) in ModelSEED biochemistry

formula C15H24O, charge 0, mass 220.0; SMILES C=C(C)[C@@H]1CC=C2CC[C@@H](O)[C@@H](C)[C@@]2(C)C1; InChIKey TWGYXCCDWSORFO-QHSBEEBCSA-N

Synonyms: 1-deoxycapsidiol; 3alpha-hydroxy-5-epiaristolochene; 3alpha-hydroxyepiaristolochene

MetaCyc CPD-4662

Formed in:
- NADPH + O2 + H+ + 5-Epiaristolochene => H2O + NADP + 1-deoxy-capsidiol (rxn24013)
- O2 + 5-Epiaristolochene + Reduced flavin <=> H2O + H+ + Flavin + 1-deoxy-capsidiol (rxn43552)
Consumed in:
- NADPH + O2 + H+ + 1-deoxy-capsidiol => H2O + NADP + Capsidiol (rxn24015)
- O2 + Reduced flavin + 1-deoxy-capsidiol <=> H2O + H+ + Capsidiol + Flavin (rxn47043)